A KEGG ortholog group

Reactions catalysed
  3-alpha(S)-Strictosidine + H2O <=> Tryptamine + Secologanin (R03738)

Pathways
  Indole alkaloid biosynthesis (map00901)
  Metabolic pathways (map01100)
  Biosynthesis of secondary metabolites (map01110)

Modules
  Geissoschizine biosynthesis, tryptophan => geissoschizine (M00981)

Functional classification
  Enzymes > 3. Hydrolases > 3.5  Acting on carbon-nitrogen bonds, other than peptide bonds > 3.5.99  In other compounds > 3.5.99.13  this ortholog

This ortholog is strictosidine synthase.
KEGG ortholog K01757
Symbol: STR1
EC: 3.5.99.13

Genes in model organisms
  Arabidopsis thaliana (thale cress): SS3, AT1G74010, SS2

Cross-references
  GO: 0016844

References
  Bracher D and Kutchan TM. Strictosidine synthase from Rauvolfia serpentina: analysis of a gene involved in indole alkaloid biosynthesis. Arch Biochem Biophys 294:717-23 (1992) PMID:1567228
  McKnight TD et al. Nucleotide sequence of a cDNA encoding the vacuolar protein strictosidine synthase from Catharanthus roseus. Nucleic Acids Res 18:4939 (1990) PMID:2395663
